Agents acting on the renin–angiotensin system pathway ©PharmGKB
Pharmacogenetic Risk Scores for Perindopril Clinical and Cost Effectiveness in Stable Coronary Artery Disease: When Are We Ready to Implement?. Jasmine A. Luzum, et al. J Am Heart Assoc. 2016 Mar;5(3):e003440. PMC4943290, Figure 1

Agents acting on the renin–angiotensin system pathway ©PharmGKB. Reproduced with permission from the Pharmacogenomics Knowledge Base (PharmGKB) and Stanford University (https://www.pharmgkb.org/pathway/PA165110622#PGG). ACE indicates angiotensin‐converting enzyme; AGT, angiotensinogen; AGTR1, angiotensin II receptor type 1; AGTR2, angiotensin II receptor type 2; Ang, angiotensin; ARB, angiotensin receptor blocker; ATP6AP2, ATPase H+ transporting accessory protein 2; BDKRB1, bradykinin receptor B1; BDKRB2, bradykinin receptor B2; CMA1, chymase 1; CTSG, cathepsin G; CYP11B2, cytochrome P450 family 11 subfamily B member 2; KNG, kininogen; MAPK1, mitogen‐activated protein kinase 1; MAPK3, mitogen‐activated protein kinase 3; MAS1, MAS1 proto‐oncogene; MME, membrane metallo‐endopeptidase; NOS3, nitric oxide synthase 3; NR3C2, nuclear receptor subfamily 3 group C member 2; PK, pharmacokinetic; REN, renin; TGFB1, transforming growth factor β1.

Automatic matches of the figure's words to Homo sapiens gene names (unchecked): ACE, AGT, REN, ACE2, CTSG, MME, CMA1, MAS1, AGTR2, AGTR1, BDKRB1, ATP6AP2, BDKRB2, MAPK1, NOS3, TGFB1, NR3C2
